Regulator: PRKCI (protein kinase C iota)
Species: Homo sapiens
Database: CollecTRI2
Regulator class: candidate transcription cofactor
Content: signed links from curated resources and from text mining of abstracts (ExTRI2); counts in brackets are statements of an increase or a decrease

Activated targets (36):
- ACTA2 (actin alpha 2, smooth muscle): ExTRI2; PMID 35505421
- BACE1 (beta-secretase 1): ExTRI2; PMID 34951366
- BHLHE40 (basic helix-loop-helix family member e40): ExTRI2; PMID 26590300
- BMP6 (bone morphogenetic protein 6): ExTRI2; PMID 26076315
- CACNA1C (calcium voltage-gated channel subunit alpha1 C): ExTRI2; PMID 21753738
- CCL11 (C-C motif chemokine ligand 11): ExTRI2; PMID 18714023
- CCR7 (C-C motif chemokine receptor 7): ExTRI2; PMID 27658741
- CD274 (CD274 molecule): ExTRI2; PMID 30801864
- FGF18 (fibroblast growth factor 18): ExTRI2; PMID 26076315
- GATA2 (GATA binding protein 2): ExTRI2; PMID 32513715
- GCM1 (GCM transcription factor 1): ExTRI2; PMID 32513715
- GLI1 (GLI family zinc finger 1): ExTRI2; PMID 35785194
- HMGB1 (high mobility group box 1): ExTRI2; PMID 35505421
- IL10 (interleukin 10): ExTRI2; PMID 23878315
- IVNS1ABP (influenza virus NS1A binding protein): ExTRI2; PMID 12829844
- MAPK1 (mitogen-activated protein kinase 1): ExTRI2 (2 up, 0 down); PMID 25108825, 24575365
- MMP7 (matrix metallopeptidase 7): ExTRI2; PMID 22359542
- NANOG (Nanog homeobox): ExTRI2; PMID 35915078
- PARD6B (par-6 family cell polarity regulator beta): ExTRI2; PMID 24391875
- POMC (proopiomelanocortin): ExTRI2 (2 up, 0 down); PMID 28073831
- POU5F1 (POU class 5 homeobox 1): ExTRI2; PMID 35915078
- PPARG (peroxisome proliferator activated receptor gamma): ExTRI2; PMID 32513715
- PPP1R14C (protein phosphatase 1 regulatory inhibitor subunit 14C): ExTRI2; PMID 35090098
- PRKCZ (protein kinase C zeta): ExTRI2; PMID 19202134
- RAC1 (Rac family small GTPase 1): ExTRI2; PMID 18427549, 29998274
- SKP2 (S-phase kinase associated protein 2): ExTRI2; PMID 21310827
- SLC9A3 (solute carrier family 9 member A3): ExTRI2; PMID 37467022
- SNAI1 (snail family transcriptional repressor 1): ExTRI2; PMID 32951448
- SREBF1 (sterol regulatory element binding transcription factor 1): ExTRI2 (3 up, 0 down); PMID 12975478
- STAT3 (signal transducer and activator of transcription 3): ExTRI2 (2 up, 0 down); PMID 29305916, 29789715
- TFF3 (trefoil factor 3): ExTRI2 (2 up, 0 down); PMID 21744423
- TGFB1 (transforming growth factor beta 1): ExTRI2; PMID 35505421
- TNF (tumor necrosis factor): ExTRI2; PMID 28698296
- VEGFA (vascular endothelial growth factor A): ExTRI2; PMID 25108825
- VIM (vimentin): ExTRI2 (2 up, 0 down); PMID 29781749
- ZEB2 (zinc finger E-box binding homeobox 2): ExTRI2; PMID 32104945

Repressed targets (18):
- MTA1 (metastasis associated 1): ExTRI2; PMID 35915078
- CAMK1D (calcium/calmodulin dependent protein kinase ID): ExTRI2; PMID 33660800
- MBD3 (methyl-CpG binding domain protein 3): ExTRI2 (0 up, 2 down); PMID 33437388, 35915078
- PRRT2 (proline rich transmembrane protein 2): ExTRI2 (0 up, 2 down); PMID 1599424
- TPSB2 (tryptase beta 2): ExTRI2; PMID 10567402
- MMP1 (matrix metallopeptidase 1): ExTRI2; PMID 28453925
- MAPK8 (mitogen-activated protein kinase 8): ExTRI2; PMID 37909729
- CTNNB1 (catenin beta 1): ExTRI2; PMID 16014379
- MIR545 (microRNA 545): ExTRI2; PMID 31409777
- DEF6 (DEF6 guanine nucleotide exchange factor): ExTRI2 (0 up, 3 down); PMID 24096077
- AXIN2 (axin 2): ExTRI2; PMID 16014379
- HDAC2 (histone deacetylase 2): ExTRI2; PMID 35915078
- SLC2A1 (solute carrier family 2 member 1): ExTRI2 (1 up, 1 down); PMID 31410027
- CCND1 (cyclin D1): ExTRI2; PMID 16014379
- FOS (Fos proto-oncogene, AP-1 transcription factor subunit): ExTRI2 (2 up, 3 down); PMID 11173133, 9670019
- HDAC1 (histone deacetylase 1): ExTRI2; PMID 35915078
- RBBP4 (RB binding protein 4, chromatin remodeling factor): ExTRI2; PMID 35915078
- HNF4A (hepatocyte nuclear factor 4 alpha): ExTRI2; PMID 16014379

Targets with no sign in the literature, given a positive sign by the database's default rules (10):
- BCL2 (BCL2 apoptosis regulator): ExTRI2; PMID 21419810
- CXCL6 (C-X-C motif chemokine ligand 6): ExTRI2; PMID 36383684
- ELF3 (E74 like ETS transcription factor 3): ExTRI2; PMID 34830169
- GAB1 (GRB2 associated binding protein 1): ExTRI2; PMID 34269703
- HSF1 (heat shock transcription factor 1): ExTRI2; PMID 20686607
- MMP10 (matrix metallopeptidase 10): ExTRI2; PMID 18427549
- MYC (MYC proto-oncogene, bHLH transcription factor): ExTRI2; PMID 30801864
- NPY (neuropeptide Y): ExTRI2; PMID 20817751
- RUVBL1 (RuvB like AAA ATPase 1): ExTRI2; PMID 16014379
- RUVBL2 (RuvB like AAA ATPase 2): ExTRI2; PMID 16014379
